# Cytochrome b (gene cytb, UniProt Q6B4Q7, BMDBP01550)

Organism: Bos taurus
Type: enzyme
General function: Energy production and conversion

## Associated metabolites
Heme